Fructose and Mannose metabolism ( Fructose and Mannose metabolism )
Source: INOH, through Pathway Commons. Organism: Homo sapiens.
Pathway Commons derived these pairs by rule from the database's reactions. Any PMIDs belong to those reactions, and may not test the pair. Where INOH names a whole class, such as kinases, every member is listed, tested or not.

Binary relations derived from the pathway's reactions:
D-Fructose is consumed under control of GCK, HK1, HK2, HK3, KHK.
D-Fructose 6-phosphate is consumed under control of PFKFB1, PFKFB2, PFKFB3.
D-Mannose 1-phosphate is consumed under control of GMPPA, GMPPB.
GDP-alpha-D-mannose is consumed under control of GMDS.
L-fucopyranose is consumed under control of FCSK.
beta-D-fructofuranose 2,6-bisphosphate is consumed under control of PFKFB1 [PMID 7574501, 8119488, 10329961, 11029283, 11034341, 11486029 and 3 more]; PFKFB2, PFKFB3, PFKFB4.
D-mannopyranose is consumed under control of GCK, HK1, HK2, HK3.
D-Fructose is used to produce D-Fructose 1-phosphate, D-Fructose 6-phosphate.
D-Fructose 6-phosphate is used to produce beta-D-fructofuranose 2,6-bisphosphate.
D-Mannose 1-phosphate is used to produce GDP-alpha-D-mannose.
GDP-alpha-D-mannose is used to produce GDP-4-dehydro-6-deoxy-alpha-D-mannose.
L-fucopyranose is used to produce L-Fucose 1-phosphate.
beta-D-fructofuranose 2,6-bisphosphate is used to produce D-Fructose 6-phosphate.
D-mannopyranose is used to produce D-Mannose 6-phosphate.
FCSK controls production of L-Fucose 1-phosphate.
Each of GCK, HK1, HK2, HK3 controls production of D-Fructose 6-phosphate, D-Mannose 6-phosphate.
GMDS controls production of GDP-4-dehydro-6-deoxy-alpha-D-mannose [PMID 9525924, 9603974, 23922970].
Each of GMPPA, GMPPB controls production of GDP-alpha-D-mannose.
KHK controls production of D-Fructose 1-phosphate.
Each of PFKFB1, PFKFB2, PFKFB3 controls production of D-Fructose 6-phosphate; beta-D-fructofuranose 2,6-bisphosphate [PMID 2837207, 3052289, 7574501, 9464277, 10095107, 15896703].
PFKFB4 controls production of D-Fructose 6-phosphate.

Genes (13): FCSK, GCK, GMDS, GMPPA, GMPPB, HK1, HK2, HK3, KHK, PFKFB1, PFKFB2, PFKFB3, PFKFB4
Small molecules (11): D-Fructose; D-Fructose 1-phosphate; D-Fructose 6-phosphate; D-Mannose 1-phosphate; D-Mannose 6-phosphate; D-mannopyranose; GDP-4-dehydro-6-deoxy-alpha-D-mannose; GDP-alpha-D-mannose; L-Fucose 1-phosphate; L-fucopyranose; beta-D-fructofuranose 2,6-bisphosphate